MNXR178076: Mannosyltransferase II

Reaction: GDP-alpha-D-mannose (MNXM1104188) + Lipid-linked-mannosyl-oligos (MNXM19082) = Lipid-linked-13-mannosyl-mannose-oligos (MNXM527974)
Not balanced or not checked.
Compounds:
- GDP-alpha-D-mannose (MNXM1104188; chebi:57527), C16H23N5O16P2, charge -2, SMILES NC1=NC2=C(N=CN2[C@@H]2O[C@H](COP(=O)([O-])OP(=O)([O-])O[C@H]3O[C@H](CO)[C@@H](O)[C@H](O)[C@@H]3O)[C@@H](O)[C@H]2O)C(=O)N1
- Lipid-linked-mannosyl-oligos (MNXM19082; seedM:cpd27413)
- Lipid-linked-13-mannosyl-mannose-oligos (MNXM527974; seedM:cpd29325)
EC numbers: 2.4.1.132 (GDP-Man:Man1GlcNAc2-PP-dolichol alpha-1,3-mannosyltransferase)

The same reaction in each source database:
- ModelSEED rxn27513 (Mannosyltransferase II; 2.4.1.132-RXN.c; Glycolipid 3-alpha-mannosyltransferase): GDP-mannose + Lipid-linked-mannosyl-oligos = Lipid-linked-13-mannosyl-mannose-oligos
